D-Fructose 1,6-bisphosphate = Dihydroxy-acetone phosphate + D-Glyceraldehyde 3-phosphate ( Fructose and Mannose metabolism )

Organism: Homo sapiens
Source: INOH (Pathway Commons 12) MI0024750

Steps:

Step 1: Lyase process
Inputs: Dihydroxy-acetone phosphate + D-Glyceraldehyde 3-phosphate
Outputs: D-Fructose 1,6-bisphosphate
Reversible.
Location: cell
Enzyme or catalyst: ALDOA | ALDOC | ALDOB
Follows, from another pathway: D-Glyceraldehyde 3-phosphate = Dihydroxy-acetone phosphate ( Fructose and Mannose metabolism )

Participating genes (3): ALDOA, ALDOB, ALDOC